SynGO synapse annotation of Cadm1
Organism: Mus musculus
Type: Gene Ontology causal activity model
Rationale: This study used a transgenic mouse model to test synaptic roles of SynCAM 1. Figs. 2A,B and 2F,G show that the overexpression of SynCAM 1 in excitatory neurons in vivo is sufficient to increase the number of excitatory synapses and of dendritic spines, a morphological correlate of excitatory synapses. The results in Fig. 5E demonstrate that this increase is lost when SynCAM 1 overexpression is turned off. These results support an instructive role of SynCAM 1 in the induction of excitatory synapses.. Experimental description: - This study used transgenic and knock-out mouse models - Personal communication with author on the species of the over-expressed SynCAM1: "We used a SynCAM 1 I cloned from a mouse brain library"
Gene products: Cadm1

Annotated activities:
1. activity of Cadm1 [confocal microscopy, electron microscopy, electrophysiology assay, knockout: PMID 21145003]
   part of: synapse assembly (occurs in hippocampal formation) [PMID 21145003]
2. activity of Cadm1 [confocal microscopy, electron microscopy, electrophysiology assay, knockout: PMID 21145003]
   part of: synapse assembly (occurs in Schaffer collateral - CA1 synapse) [PMID 21145003]